Pathway figure: Deciphering miR-520c-3p as a probable target for immunometabolism in non-small cell lung cancer using systems biology approach
Paper: Deciphering miR-520c-3p as a probable target for immunometabolism in non-small cell lung cancer using systems biology approach. Pooja Gulhane, et al. Oncotarget. 2022;13:725-746. PMC9131939, F14
Possible Homo sapiens genes, matched automatically to the figure's text: RHEB, BAX, HIF1A, STAT3, PTEN, ATR, ATM

Caption: Indirectly, AKT has been found to affect the tumor suppressor function of p53.
